Identification and functional analysis of other potential temperature sensors involved in plant temperature responses
Plant responses to cold stress: molecular and physiological adaptive mechanisms with breeding advances. Haixia Li, et al. Front Plant Sci. 2026 May 29;17(NA). PMC13259728, F3

Identification and functional analysis of other potential temperature sensors involved in plant temperature responses. Under cold stress, plants integrate light-sensing pathways, including phytochrome B (phyB)-PIF and cryptochrome (CRY)-COP1-HY5 modules, with chromatin-regulatory complexes such as NTL8-VIN3-FLC to coordinately modulate both CBF-dependent and CBF-independent cold-responsive signaling cascades. This integrated network transcriptionally regulates cold-responsive genes (CORs), reprograms hormone biosynthesis, and maintains ROS homeostasis, thereby balancing cold tolerance with growth, development, and reproductive fitness. The schematic thus provides a mechanistic framework for elucidating cross-talk between light and temperature signaling pathways. Regulatory relationships are denoted as follows: solid arrows indicate activation; T shaped lines indicate repression; dashed lines denote direct or indirect regulation; the blue double-stranded DNA depicted in the figure corresponds to the genomic DNA template for transcription of the gene; and the “×” symbol signifies functional inhibition or blockade

Automatic matches of the figure's words to Homo sapiens gene names (unchecked): COP1, PIF1, BBX
